ZNF83
Organism: Homo sapiens
Identifier: P51522
Protein name: Zinc finger protein 83

Regulation collected from pathway and interaction resources:
- E2F6 (Transcription factor E2F6) induces transcription of ZNF83 [HTRI, HTRIdb, DoRothEA confidence D; PMID 12909625]
- Transcription factors without a cited paper, each regulates transcription of ZNF83: STAT2 [HOCOMOCO, KEGG, DoRothEA confidence C]
- Binding partners, no direction known: PAK1 [SPIKE; PMID 20936779]; SMAD3 [HPRD, SPIKE; PMID 15231748]; SMAD9 [HPRD, SPIKE; PMID 15231748]

Intercellular roles and location: intracellular